# TSNAXIP1 domain containing
Organism: Homo sapiens
Source: HGNC, mainclass

Members (3):
- C6orf118, CLHC1, TSNAXIP1